Reactions and enzymes of one metabolic pathway
- 2-haloacid dehalogenase (configuration-inverting) (EC 3.8.1.10); (S)-2-haloacid dehalogenase (EC 3.8.1.2); haloacetate dehalogenase (EC 3.8.1.3); haloalkane dehalogenase (EC 3.8.1.5); (R)-2-haloacid dehalogenase (EC 3.8.1.9): monochloroacetate + H2O = glycolate + HCl
   note: natural substrates
   ids: KEGG R05287; MetaCyc DHLBXANAU-RXN; BRENDA BS141612
-  (EC 3.1.3): butachlor + H2O = 2-chloro-N-(2,6-diethylphenyl)-N-hydroxymethylacetamide + butan-1-ol
   note: natural substrates
   ids: MetaCyc RXN-17538
- no enzyme assigned: 2-chloro-N-(2,6-diethylphenyl)-N-hydroxymethylacetamide + reduced two electron carrier = 2-chloro-N-(2,6-diethylphenyl)-N-methylacetamide + H2O + oxidized electron carrier
   note: natural substrates, generic
   ids: MetaCyc RXN-17546
-  (EC 3.1.3): 2-chloro-N-(2,6-diethylphenyl)-N-methylacetamide + H2O = 2-chloro-N-(2,6-diethylphenyl)acetamide + methanol
   note: natural substrates
   ids: MetaCyc RXN-17539
-  (EC 3.5.1): 2-chloro-N-(2,6-diethylphenyl)acetamide + H2O = 2,6-diethylaniline + 2-chloroacetate + H+
   note: natural substrates
   ids: MetaCyc RXN-17540
- no enzyme assigned: 2,6-diethylaniline = aniline
   note: natural substrates
   ids: MetaCyc RXN-17542
Gene names in square brackets are Swiss-Prot proteins with that EC number.

Pathway: butachlor degradation (MetaCyc pathway; reactions matched in BKMS-react)